# NPC2
Organism: Homo sapiens
Identifier: P61916
Protein name: NPC intracellular cholesterol transporter 2

Regulation collected from pathway and interaction resources:
1. Signalling regulators without a cited paper, each activates NPC2: NUS1 [Wang]
2. Binding partners, no direction known: DHDDS [HPRD, Lit-BM-17, SPIKE; PMID 15110773, 16189514]; NEGR1 [IntAct, Lit-BM-17; PMID 27940359]; NPC1 [HINT, IntAct; PMID 20674861, 27238017, 27551080, 32544384]

Intercellular roles and location: ecm, extracellular, intracellular, secreted